Altered sucrose degradation pathway using Plant MetGenMAP software http://bioinfo.bti.cornell.edu/cgi-bin/MetGenMAP/home.cgiconstructed on the basis of differentially expressed genes and metabolite content alteration
Transcriptomic and metabolomic shifts in rice roots in response to Cr (VI) stress. Sonali Dubey, et al. BMC Genomics. 2010;11:648-648. PMC3224690, F5

Altered sucrose degradation pathway using Plant MetGenMAP software http://bioinfo.bti.cornell.edu/cgi-bin/MetGenMAP/home.cgiconstructed on the basis of differentially expressed genes and metabolite content alteration. The rice variety IR-64 was germinated and allowed to grow for 5 d at 37°C and then transferred to Hewitt solution for growth. After 10 d of growth, seedlings of uniform size and growth were treated with 100 μM of Cr (VI) under standard physiological conditions. The microarray was performed using one-cycle target labeling and control reagents. The hybridization data were analyzed using dCHIP software. Metabolites in rice roots exposed to 100 μM Cr (VI) for 24 h analyzed mainly by GC-MS and NMR.
